Isoorientin 2''-O-rhamnoside (cpd02413) in ModelSEED biochemistry

formula C27H28O15, charge -2, mass 593.0; SMILES C[C@@H]1O[C@@H](O[C@@H]2[C@@H](O)[C@H](O)[C@@H](CO)O[C@H]2c2c([O-])cc3oc(-c4ccc(O)c(O)c4)cc(=O)c3c2[O-])[C@H](O)[C@H](O)[C@H]1O; InChIKey IUYFTHKQEWZTHY-QMVGNYJJSA-L

Synonyms: alpha-L-rhamnosylisoorientin; rhamnosylisoorientin

KEGG C03870; MetaCyc CPD-9587

Formed in:
- Orientin + Rhamonsylated-Rhamonsyl-Acceptors <=> Isoorientin 2''-O-rhamnoside + Non-Rhamonsylated-Rhamnosyl-Acceptors (rxn25360, EC 2.4.1.-)
- dTDP-rhamnose + Orientin <=> H+ + dTDP + Isoorientin 2''-O-rhamnoside (rxn58501)
Consumed in:
- Isoorientin 2''-O-rhamnoside <=> H2O + 2-(3,4-dihydroxyphenyl)-5,7-dihydroxy-6-[4-hydroxy-6-methyl-5-oxo-3-(3,4,5-trihydroxy-6-methyloxan-2-yl)oxyoxan-2-yl]chromen-4-one (rxn25363)